Automatic matches of the figure's words to Mus musculus gene names (unchecked): H3, Rasgrp2, Rap1gap

Caption: Signaling downstream of the D1R. Shown is the network of core signaling pathway interactions downstream of D1R activation in striatal neurons, with a focus on phosphorylation-dependent (P) actions mediated by PKA. Activation is indicated by a black arrowed line, inhibition by a red line.
Paper: The Signaling and Pharmacology of the Dopamine D1 Receptor. Jace Jones-Tabah, et al. Front Cell Neurosci. 2021;15:806618. PMC8801442, F3
Pathway figure: Signaling and Pharmacology of the Dopamine D1 Receptor
